Gynesine (cpd00737) in ModelSEED biochemistry

formula C7H7NO2, charge 0, mass 137.0; SMILES C[n+]1cccc(C(=O)[O-])c1; InChIKey WWNNZCOKKKDOPX-UHFFFAOYSA-N

Synonyms: 1-Methyl-3-pyridiniumcarboxylate; 1-Methylpyridinio-3-carboxylate; 1-methylnicotinate; 1-methylpyridinium-3-carboxylate; 3-Carboxy-1-methylpyridinium hydroxide inner salt; N-methylnicotinate; Betain nicotinate; Betaine nicotinate

KEGG C01004; MetaCyc METHYLNICOTINATE; ChEBI 18123

Formed in:
- S-Adenosyl-L-methionine + Niacin <=> S-Adenosyl-homocysteine + Gynesine (rxn01262, EC 2.1.1.7)
Consumed in:
- O2 + Gynesine + FMNH2 => FMN + (Z)-2-((N-methylformamido)methylene)-5-hydroxybutanolactone (rxn49117)
- O2 + Gynesine + FADH2 => FAD + (Z)-2-((N-methylformamido)methylene)-5-hydroxybutanolactone (rxn54203)